MNXR199751: reaction in the MetaNetX namespace

Reaction: 3-methyl-2-hydroxybutanoyl-[PCP1 domain within HctE NRPS] + 2 a reduced ferredoxin [iron-sulfur] cluster + 2 H(+) + O2 = 2,3-dihydroxy-3-methylbutanoyl-[PCP1 domain within HctE NRPS] + 2 an oxidized ferredoxin [iron-sulfur] cluster + H2O
Mass and charge balanced.
Compounds:
- 3-methyl-2-hydroxybutanoyl-[PCP1 domain within HctE NRPS] (MNXM1562624; metacycM:3-Methyl-2-hydroxybutanoyl-HctE-PCP1-Domain), C19H33N3O10PS*2, charge -1, SMILES [*]N[C@@H](COP(=O)([O-])OCC(C)(C)[C@@H](O)C(=O)NCCC(=O)NCCSC(=O)C(O)C(C)C)C([*])=O
- a reduced ferredoxin [iron-sulfur] cluster (MNXM169; metacycM:Reduced-ferredoxins), Fe2S2*8, charge 1, SMILES [*][*][Fe+2]1([*][*])[S-2][Fe+3]([*][*])([*][*])[S-2]1
- H(+) (MNXM1; mnx:PROTON), H, charge 1, SMILES [H+]
- O2 (MNXM735438; chebi:15379), O2, charge 0, SMILES O=O
- 2,3-dihydroxy-3-methylbutanoyl-[PCP1 domain within HctE NRPS] (MNXM1562627; metacycM:3-OH-3-Me-2-hydroxybutanoyl-HctE-PCP1-Domain), C19H33N3O11PS*2, charge -1, SMILES [*]N[C@@H](COP(=O)([O-])OCC(C)(C)[C@@H](O)C(=O)NCCC(=O)NCCSC(=O)C(O)C(C)(C)O)C([*])=O
- an oxidized ferredoxin [iron-sulfur] cluster (MNXM178; metacycM:Oxidized-ferredoxins), Fe2S2*8, charge 2, SMILES [*][*][Fe+3]1([*][*])[S-2][Fe+3]([*][*])([*][*])[S-2]1
- H2O (WATER; mnx:WATER), H2O, charge 0, SMILES [H]O[H]
EC numbers: 1.14.15

The same reaction in each source database:
- MetaCyc RXN-23059: 3-methyl-2-hydroxybutanoyl-[PCP1 domain within HctE NRPS] + dioxygen + 2 a reduced ferredoxin [iron-sulfur] cluster + 2 H+ => 2,3-dihydroxy-3-methylbutanoyl-[PCP1 domain within HctE NRPS] + H2O + 2 an oxidized ferredoxin [iron-sulfur] cluster
